N-(2-(4-((3-chloro-4-(3-(trifluoromethyl)phenoxy)phenyl)amino)-5H-pyrrolo(3,2-d)pyrimidin-5-yl)ethyl)-3-hydroxy-3-methylbutanamide
Homo sapiens, Comparative Toxicogenomics Database, MeSH C570404

N-(2-(4-((3-chloro-4-(3-(trifluoromethyl)phenoxy)phenyl)amino)-5H-pyrrolo(3,2-d)pyrimidin-5-yl)ethyl)-3-hydroxy-3-methylbutanamide results in decreased activity of protein:
- EGFR, ERBB2 (PMID 22003817)

Effects on cell and tissue processes:
- N-(2-(4-((3-chloro-4-(3-(trifluoromethyl)phenoxy)phenyl)amino)-5H-pyrrolo(3,2-d)pyrimidin-5-yl)ethyl)-3-hydroxy-3-methylbutanamide results in decreased cell population proliferation, in Breast, Cell Line, Tumor (PMID 22003817)
